RPL4 (ribosomal protein L4)
Signalling relations curated in SPIKE. Organism: Homo sapiens.

Member of: Ribosomal proteins (family); 60S ribosomal complex (complex)
Interacts with: PBX2 (IP) [PMID 14667819, 16189514]; PRSS23 (Y2H) [PMID 17145710]; NDRG1 (Y2H) [PMID 17145710]; EEF1G (Y2H) [PMID 17145710]; MAP3K1 (Y2H) [PMID 14743216, 17145710]; TRIM9 (Y2H) [PMID 17145710]; MAP3K14 (Y2H) [PMID 14743216, 17145710]; GRB2 (Y2H) [PMID 17145710]; PA2G4 (Y2H) [PMID 17145710]